Pathway figure: Metabolic pathway inter-dependence reflected by the quantitative levels of 30 hydrophilic metabolites from glycolysis TCA cycle, pentose phosphate cycle and amino acids
Paper: Advantages of tandem LC-MS for the rapid assessment of tissue-specific metabolic complexity using a pentafluorophenylpropyl stationary phase. Haitao Lv, et al. J Proteome Res. ;10(4):2104-2112. PMC4158837, Figure 5

Caption: Metabolic pathway inter-dependence reflected by the quantitative levels of 30 hydrophilic metabolites from glycolysis TCA cycle, pentose phosphate cycle and amino acids. Colored words indicate that the metabolites were determined quantitatively; black words were metabolites analyzed in a relative manner.
